Organism: Homo sapiens
Source: OmniPath curated transcription factor targets

Targets, with the resources that list them (2):
- MARCHF8 (membrane associated ring-CH-type finger 8): KEGG
- MLXIP (MLX interacting protein): KEGG

Transcription factor: PKLR (pyruvate kinase L/R)
